Reaction: S-adenosyl-L-homocysteine + furfuryl methyl sulfide + H(+) = 2-Furanmethanethiol + S-adenosyl-L-methionine
Mass and charge balanced.
Compounds:
- S-adenosyl-L-homocysteine (MNXM1102167; chebi:57856), C14H20N6O5S, charge 0, SMILES NC1=NC=NC2=C1N=CN2[C@@H]1O[C@H](CSCC[C@H]([NH3+])C(=O)[O-])[C@@H](O)[C@H]1O
- furfuryl methyl sulfide (MNXM114675; metacycM:CPD-14760), C6H8OS, charge 0, SMILES CSCC1=CC=CO1
- H(+) (MNXM1; mnx:PROTON), H, charge 1, SMILES [H+]
- 2-Furanmethanethiol (MNXM114676; chebi:166536), C5H6OS, charge 0, SMILES SCC1=CC=CO1
- S-adenosyl-L-methionine (MNXM1363767; chebi:59789), C15H23N6O5S, charge 1, SMILES C[S+](CC[C@H]([NH3+])C(=O)[O-])C[C@H]1O[C@@H](N2C=NC3=C2N=CN=C3N)[C@H](O)[C@@H]1O

The same reaction in each source database:
- MetaCyc: S-adenosyl-L-methionine + furfuryl thiol => furfuryl methyl sulfide + S-adenosyl-L-homocysteine + H+
- ModelSEED: S-Adenosyl-L-methionine + 2-furanmethanethiol = S-Adenosyl-homocysteine + H+ + 2-[(methylsulfanyl)methyl]furan

Names: thiol S-methyltransferase
EC numbers: 2.1.1.9 (thiol S-methyltransferase)
Source identifiers: MetaCyc RXN-13727, ModelSEED rxn41101
MetaNetX MNXR118269
